(3S)-hydroxyhexadecanoyl-CoA = (2E)-hexadecenoyl-CoA + H2O
Rhea reaction RHEA:31163

Participants:
- (3S)-hydroxyhexadecanoyl-CoA [(S)-3-hydroxypalmitoyl-CoA(4−)]: CHEBI:62613; formula C37H62N7O18P3S, charge -4; SMILES CCCCCCCCCCCCC[C@H](O)CC(=O)SCCNC(=O)CCNC(=O)[C@H](O)C(C)(C)COP(=O)([O-])OP(=O)([O-])OC[C@H]1O[C@@H](n2cnc3c(N)ncnc32)[C@H](O)[C@@H]1OP(=O)([O-])[O-]
- (2E)-hexadecenoyl-CoA [(E)-hexadec-2-enoyl-CoA(4−)]: CHEBI:61526; formula C37H60N7O17P3S, charge -4; SMILES CCCCCCCCCCCCC/C=C/C(=O)SCCNC(=O)CCNC(=O)[C@H](O)C(C)(C)COP(=O)([O-])OP(=O)([O-])OC[C@H]1O[C@@H](n2cnc3c(N)ncnc32)[C@H](O)[C@@H]1OP(=O)([O-])[O-]
- H2O [water]: CHEBI:15377; formula H2O, charge 0; SMILES O
Reaction SMILES (left to right): CCCCCCCCCCCCC[C@H](O)CC(=O)SCCNC(=O)CCNC(=O)[C@H](O)C(C)(C)COP(=O)([O-])OP(=O)([O-])OC[C@H]1O[C@@H](N2C=NC3=C2N=CN=C3N)[C@H](O)[C@@H]1OP(=O)([O-])[O-]>>CCCCCCCCCCCCC/C=C/C(=O)SCCNC(=O)CCNC(=O)[C@H](O)C(C)(C)COP(=O)([O-])OP(=O)([O-])OC[C@H]1O[C@@H](N2C=NC3=C2N=CN=C3N)[C@H](O)[C@@H]1OP(=O)([O-])[O-].[H]O[H]
Status: approved, chemically balanced.
Gene Ontology function: GO:0018812 3-hydroxyacyl-CoA dehydratase activity
Cross-references: Reactome R-HSA-77301.4; KEGG R04738; MetaCyc RXN-14272
Specific form of: a long-chain (3S)-3-hydroxy fatty acyl-CoA = a long-chain (2E)-enoyl-CoA + H2O (RHEA:78915)

Enzymes curated in Swiss-Prot (10 proteins, 7 organisms):
- Homo sapiens (Human): HADHA, Trifunctional enzyme subunit alpha, mitochondrial (P40939; physiological direction right-to-left; experimental; PMID:8135828, PMID:8163672, PMID:8651282, PMID:1550553); EHHADH, Peroxisomal bifunctional enzyme (Q08426; physiological direction right-to-left; experimental; PMID:15060085)
- Cavia porcellus (Guinea pig): EHHADH, Peroxisomal bifunctional enzyme (P55100; physiological direction right-to-left; by similarity)
- Danio rerio (Zebrafish) (Brachydanio rerio): ehhadh, Peroxisomal bifunctional enzyme (Q6NYL3; physiological direction right-to-left; by similarity)
- Mus musculus (Mouse): Hadha, Trifunctional enzyme subunit alpha, mitochondrial (Q8BMS1; physiological direction right-to-left; by similarity); Ehhadh, Peroxisomal bifunctional enzyme (Q9DBM2; physiological direction right-to-left; by similarity)
- Pongo abelii (Sumatran orangutan) (Pongo pygmaeus abelii): EHHADH, Peroxisomal bifunctional enzyme (Q5R5M8; physiological direction right-to-left; by similarity)
- Rattus norvegicus (Rat): Ehhadh, Peroxisomal bifunctional enzyme (P07896; physiological direction right-to-left; by similarity); Hadha, Trifunctional enzyme subunit alpha, mitochondrial (Q64428; physiological direction right-to-left; by similarity)
- Sus scrofa (Pig): HADHA, Trifunctional enzyme subunit alpha, mitochondrial (Q29554; physiological direction right-to-left; by similarity)

Literature: PMID:8163672, PMID:7958339, PMID:8651282, PMID:15060085
